Pathway figure: Notch pathway promotes drug resistance by regulating cancer cell survival, glycolytic switch and cancer stem cells
Paper: Re-establishing Apoptosis Competence in Bone Associated Cancers via Communicative Reprogramming Induced Through Notch Signaling Inhibition. Michela Colombo, et al. Front Pharmacol. 2019;10:145. PMC6400837, F1
Text mining of the figure suggests these Homo sapiens genes: BCL2, ALDOA, PDK2, HK2, ABCC1, LDHA, MYC, JAG1, PFKM, ENO1, JAG2, IGF1, DLL1, HES1, STAT3, HEY, HEXA, DLL4, RBPJ

Caption: Notch pathway promotes drug resistance by regulating cancer cell survival, glycolytic switch and cancer stem cells. (A) Notch pathway can be triggered by the interaction of 4 receptors (Notch1-4) and 2 different classes of ligands, named Jagged (Jagged1-2) and Delta-like family (Dll1-3-4) (, ,). The following domains can be distinguished in Notch receptors: signal peptide (SP); epidermal growth factor(EGF)-like repeats; Negative Regulatory Region (NRR), composed by Lin-Notch repeats (LNR) and heterodimerization domain (HD); transmembrane domain (TM); RBJK associated module (RAM); ankyrin repeats (ANK); transactivation domain (TAD); proline(P),glutamic acid(E),serine(S) and threonine (T) domain (PEST). Jagged and Dll ligands are composed by: signal peptide (SP); Notch ligand N-terminal domain (MNNL); Delta/Serrate/LAG-2 domain (DSL); epidermal growth factor(EGF)-like repeats; cysteine rich region (CR); transmembrane domain (TM); Lysin residues; (PSD-95/Dlg/ZO-1)–ligand motif (PDZL) (,). (B) Canonical Notch signaling: Notch activation is triggered by ligand engagement which enables two consecutive proteolytic cleavages performed by the ADAM metalloproteinase and the γ-secretase complex, that allow ICN to translocate into the nucleus where it binds the RBJK/CSL complex and activates the transcription of Notch target genes such as the HES (), and HEY () family of genes, c-Myc () and other genes involved in proliferation, survival, differentiation and stemness. (C) Notch role in cancer cell drug resistance. Notch activation in cancer cell can occur through: (1) homotypic interaction with nearby cancer cells or (2) heterotypic interaction with BM cells (i.e., BMSC). (3) Notch ligands localized on the surface of BMSCs activate Notch signaling in tumor cells resulting in increased expression of anti-apoptotic proteins including c-IAP2, Bcl-2, NF-κB and decreased expression of PARP and active Caspase3 (, ; ) with the subsequent development of chemoresistance mechanisms in different tumors as CLL (), B-ALL () and AML (). Moreover, BMSC-derived Notch ligands may stimulate the expression of p21Cip1/WAF1 and CYP1A1 and downregulate pro-apoptotic NOXA in cancer cells via Notch signaling regulating the development of drug resistance in MM cells (, ; ,). (4) On the other hand, also cancer cells may activate Notch signaling in BM cells such as BMSCs, that in turn secrete the following pro-tumoral soluble factors: (5) SDF1α promotes and upregulates Bcl-2, Survivin and MRP1/ABCC1 in MM (); (6) IL6 () is reported to upregulate anti-apoptotic and pro-survival proteins in tumor cells including Bcl-2, Mcl-1, Bcl-XL, and Survivin (; ; ); (7) IGF1 and VEGF can contribute to induce drug resistance in hematological and solid tumors (; ; ; ; ; ; ). Notch pathway may influence tumor cell drug sensitivity also promoting the glycolytic switch by enhancing the expression of glucose transporters and glycolytic enzymes in cancer cells. (8) In D. melanogaster Notch signaling was found to regulate GLUT1, HexA and IMPL3 and (9) suppress TCA cycle via the upregulation of Hairy gene (). (10) In breast cancer Notch signaling induces PI3K/AKT activation that leads to the upregulation of glycolytic enzymes such as ALDOA, PDK2, HK2, and GLUT1 (). Notably, BM adipocytes enhance the expression of two acknowledged Notch downstream effectors, i.e., HK2 and GLUT1, in prostate cancer cells (). (11) In CLL, Notch pathway activation induces c-Myc upregulation and the subsequent increased expression of LDHA, GLUT1, HK2, PFKM, and ENO1 (). Finally, wherever possible, for each Notch downstream effector involved in cancer cell glycolytic switch, it is reported the recognized outcome in drug and radiation resistance (; ; ; ; ). (D) Notch in cancer stem cells: (1) Notch signaling promotes cancer cell EMT, which is closely associated to stemness. For instance, Notch1 and Notch4 expression in prostate cancer cells promotes EMT via NF-κB activation. EMT also enables cancer cell dissemination throughout the body including BM (; ; ). (2) At BM level, Notch pathway activation in CSCs can be mediated by homotypic or heterotypic interactions and positively regulates tumor cell self-renewal, resulting in the amplification of the CSC population characterized by intrinsic high pharmacological resistance. (3) In OS cell, Notch activation boosts the expression of ALDH (), a CSC marker also associated with drug resistance due to its detoxifying activity (). (4) miR-26a inhibits self-renewal by down-regulating Jagged1/Notch signaling (). (5) In CLL, Notch activation results in resistance to Imatinib mediated by PI3K/AKT/mTOR signaling (). (6) In BM microenvironment, tumor-derived IL-6 promotes an autocrine upregulation of Notch3, that in turn supports CSC survival and self-renewal (). (7) Moreover, IL-6 triggers STAT3 signaling in BMSCs improving the secretion of extracellular vesicles carrying the onco-miR221; this, in turn, increases Notch3 expression in CSCs and hormonal therapy resistance in bone metastasis of luminal breast cancer (). (8) In NSCLC, activating mutations of Notch1 correlate with CSCs and poor prognosis in patients (). (9) In NSCLC, hypoxia-induced Notch1 activation promotes CSC self-renewal via pSTAT3 and HES1 and cis-platinum resistance through the positive regulation of pAKT and Survivin ().
